MNXR180683: Citalopram monooxygenase

Reaction: NADH (MNXM10) + 1-[3-(dimethylamino)propyl]-1-(4-fluorophenyl)-1,3-dihydro-2-benzofuran-5-carbonitrile (MNXM146538) + H(+) (MNXM1) + O2 (MNXM735438) = Citalopram N-oxide (MNXM11122) + NAD(+) (MNXM8) + H2O (WATER)
Mass and charge balanced.

The same reaction in each source database:
- BiGG CITALMO (Citalopram monooxygenase): H2O H2O + Nicotinamide adenine dinucleotide + Citalopram N-oxide = Nicotinamide adenine dinucleotide - reduced + O2 O2 + Citalopram
- ModelSEED rxn34677 (citalopram monooxygenase; R_CITALMO): NADH + O2 + Citalopram = H2O + NAD + Citalopram N-oxide
